Multiple pathway stimulation of ADAM activity, leading to sAPPA proliferation and notch stimulation
Novel Contribution of Secreted Amyloid-β Precursor Protein to White Matter Brain Enlargement in Autism Spectrum Disorder. Deborah K. Sokol, et al. Front Psychiatry. 2019;10:165. PMC6469489, F1

Multiple pathway stimulation of ADAM activity, leading to sAPPα proliferation and notch stimulation. The contribution of white matter overgrowth to autistic symptoms could begin with aberrant signaling of the ERK/MAPK pathway. Multiple extracellular signal molecules have disrupted levels in autism. This includes IL1β, EGF, and TNFα, which are elevated; and TGFβ, which is depressed. In addition, the receptor for EGF (EGFR) is elevated in autism. External stressors, such as LPS and reactive oxidizing species (ROS) produced by oxidative stress, have been implicated in autism. Activity of specific environmental toxins may exist but is still controversial. Once the ERK/MAPK pathway has, by whatever means, been perturbed, this can stimulate the ADAM proteins. The ADAMs not only cleave APP at the anabolic cleavage site, producing sAPPα, but are also necessary for EGFR signaling and stimulate NOTCH enzyme activity.

Possible Homo sapiens genes, matched automatically to the figure's text: EGF, EGFR, APP
